MNXR152711: reaction in the MetaNetX namespace

Reaction: 10-methylstearic acid + ATP + acyl carrier protein = diphosphate + 10methyl stearyoyl-ACP + AMP
Not balanced or not checked.

The same reaction in each source database:
- BiGG AACPS10: AMP C10H12N5O7P + Diphosphate + 10methyl stearyoyl-ACP = Acyl carrier protein + ATP C10H12N5O13P3 + 10-methylstearic acid
